MNXR163004: Tolyl methylhydroxylation of torasemide in hepatocytes

Reaction: hydroxy torasemide + NADP(+) + H2O = H(+) + O2 + NADPH + torasemide
Mass and charge balanced.
Compounds:
- hydroxy torasemide (MNXM1102062; chebi:155897), C16H20N4O4S, charge 0, SMILES CC(C)NC(=O)NS(=O)(=O)C1=C(NC2=CC(CO)=CC=C2)C=CN=C1
- NADP(+) (MNXM5; chebi:58349), C21H25N7O17P3, charge -3, SMILES NC(=O)C1=CC=C[N+]([C@@H]2O[C@H](COP(=O)([O-])OP(=O)([O-])OC[C@H]3O[C@@H](N4C=NC5=C4N=CN=C5N)[C@H](OP(=O)([O-])[O-])[C@@H]3O)[C@@H](O)[C@H]2O)=C1
- H2O (WATER; mnx:WATER), H2O, charge 0, SMILES [H]O[H]
- H(+) (MNXM1; mnx:PROTON), H, charge 1, SMILES [H+]
- O2 (MNXM735438; chebi:15379), O2, charge 0, SMILES O=O
- NADPH (MNXM738702; chebi:57783), C21H26N7O17P3, charge -4, SMILES NC(=O)C1=CN([C@@H]2O[C@H](COP(=O)([O-])OP(=O)([O-])OC[C@H]3O[C@@H](N4C=NC5=C4N=CN=C5N)[C@H](OP(=O)([O-])[O-])[C@@H]3O)[C@@H](O)[C@H]2O)C=CC1
- torasemide (MNXM87473; chebi:9637), C16H20N4O3S, charge 0, SMILES CC1=CC=CC(NC2=C(S(=O)(=O)NC(=O)NC(C)C)C=NC=C2)=C1

The same reaction in each source database:
- BiGG TMDM1hr (Tolyl methylhydroxylation of torasemide in hepatocytes): H2O H2O + Nicotinamide adenine dinucleotide phosphate + Torasemide-M1 = H+ + Nicotinamide adenine dinucleotide phosphate - reduced + O2 O2 + Torasemide
